a 5-formyl-2'-deoxycytidine in DNA (cpd42490) in ModelSEED biochemistry

Formed in:
- O2 + 2-Oxoglutarate + a 5-hydroxymethyl-2'-deoxycytidine in DNA <=> H2O + CO2 + Succinate + a 5-formyl-2'-deoxycytidine in DNA (rxn53577)
Consumed in:
- O2 + 2-Oxoglutarate + a 5-formyl-2'-deoxycytidine in DNA <=> CO2 + Succinate + H+ + a 5-carboxyl-2'-deoxycytidine in DNA (rxn53578)